One subsystem of OptFlux repository model iLB1027, a genome-scale metabolic model of an organism that the file does not name: 9 reactions and 9 genes.
The model file names no subsystems; reactions are grouped by the subsystem or pathway that their identifiers have in BiGG, VMH, KEGG or MetaCyc, so a group may be only a fragment of its pathway.

1. Serine C-palmoyltransferase, EC 2.3.1.50
   H+ + L-Serine + Palmitoyl-CoA (C16:0) → CO2 + 3-Dehydrosphinganine + CoA  (cytoplasm)
   Genes: G_309631 and G_307672

2. 3-Dehydrosphinganine reductase, EC 1.1.1.102
   H+ + 3-Dehydrosphinganine + NADPH → NADP+ + Sphinganine  (cytoplasm)
   Genes: G_305016

3. Dihydroeramide synthase (Sphinganine:n-18C)
   Octadecanoyl-CoA + Sphinganine → N-octadecanoylsphinganine + H+ + CoA  (cytoplasm)
   Genes: G_305066 or G_302128

4. Dihydroceramide delta 4 desaturase (Sphingosine:n-18C forming)
   N-octadecanoylsphinganine + NAD+ → H+ + NADH + N-octadecanoylsphingosine  (cytoplasm)
   Genes: G_310859

5. Ceramide deacylase (sphingosine/stearate forming)
   N-octadecanoylsphingosine + H2O → Octadecanoate (C18:0) + Sphingosine  (cytoplasm)
   Genes: G_303887

6. Sphingolipid long chain base kinase (sphingosine), EC 2.7.1.91
   ATP + Sphingosine → ADP + H+ + Sphingosine 1-phosphate  (cytoplasm)
   Genes: G_303752

7. Ceramide delta 8 desaturase (d18:2:n-18C)
   2 H+ + Oxygen + 2 Ferrocytochrome b5 + N-octadecanoylsphingosine ⇌ N-(octadecanoyl)-sphinga-4,8-dienine + 2 H2O + 2 Ferricytochrome b5  (cytoplasm)
   Genes: G_308181

8. Dihydroceramide deacylase (sphinganine/stearate forming)
   N-octadecanoylsphinganine + H2O → Sphinganine + Octadecanoate (C18:0)  (cytoplasm)
   Genes: G_303887

9. Sphingolipid long chain base kinase (sphinganine), EC 2.7.1.91
   ATP + Sphinganine → ADP + H+ + Sphinganine 1-phosphate  (cytoplasm)
   Genes: G_303752

Subsystem: Sphingolipid metabolism